Curated chemical-gene interactions, Comparative Toxicogenomics Database
Organism: Oryzias latipes

The compound results in increased expression of mRNA alternative form:
- NR1H4 (PMID 20430454)

Compound: Deoxycholic Acid (MeSH D003840)
